CDKN2AIPNL (Homo sapiens): relations recorded in Comparative Toxicogenomics Database
This database curates links between chemicals and genes. Its gene-to-gene pairs are inferred by rule, often only because both genes are linked to the same chemical, so the cited papers may not show a direct effect.

CDKN2AIPNL has its expression controlled by NOG [PMID 27188386].
CDKN2AIPNL has its state changed by AQP7 [PMID 11972053, 32406909]; AQP9 [PMID 11972053, 19341753, 32406909]; AS3MT [PMID 28537708, 32406909]; CTSL [PMID 23968587, 32406909]; GSTO1 [PMID 16930657, 32406909]; PNP [PMID 12928150, 19248796, 32406909]; SLCO1B1 [PMID 16479312, 32406909].
CDKN2AIPNL is affected by 2,3,7,8-tetrachlorodibenzodioxine [PMID 21570461, 22574217]; all-trans-retinoic acid [PMID 33167477]; aristolochic acid A [PMID 33212167]; arsenite(3-) [PMID 32406909]; avobenzone [PMID 31016361]; benzo[a]pyrene [PMID 27901495]; bisphenol A [PMID 29275510, 33670352]; chloropicrin [PMID 26352163, 28476498]; copper(II) sulfate [PMID 19549813]; cyclosporin A [PMID 25562108]; dorsomorphin [PMID 27188386]; ethyl methanesulfonate [PMID 23649840]; formaldehyde [PMID 23649840, 27664576]; hydrogen peroxide [PMID 18951874]; lead(0) [PMID 19921347]; methyl methanesulfonate [PMID 23649840]; methylmercury chloride [PMID 28001369]; ozone [PMID 35430440]; sulforaphane [PMID 31838189]; sunitinib [PMID 31533062]; valproic acid [PMID 19136453, 23179753, 24383497, 26272509, 27188386, 29154799]; vorinostat [PMID 27188386].
CDKN2AIPNL is in a complex with G3BP1.